INHBB (Homo sapiens): relations recorded in Comparative Toxicogenomics Database
This database curates links between chemicals and genes. Its gene-to-gene pairs are inferred by rule, often only because both genes are linked to the same chemical, so the cited papers may not show a direct effect.

INHBB changes the state of CASP1 [PMID 18403674, 18604214, 23263486]; CCL2 [PMID 19158351, 23263486]; IL1B [PMID 18403674, 18604214, 21051542, 23263486, 36850003]; IL1RN [PMID 23263486, 36850003]; IL6 [PMID 23263486, 36850003]; PARP1 [PMID 23263486, 31152818]; PYCARD [PMID 23263486, 29960001]; TGFB1 [PMID 23263486, 27542954].
INHBB controls production of 7,9-dihydro-1H-purine-2,6,8(3H)-trione [PMID 23263486].
INHBB has its expression controlled by INS [PMID 28628672]; PPARA [PMID 19710929]; TGFB1 [PMID 30165855].
INHBB has its state changed by ABCB1 [PMID 17541883, 18708991, 18838228, 20563569, 21449914, 22623266]; CYP2D6 [PMID 15089809, 17541883, 18708991, 18838228, 20332423, 20563569 and 2 more]; CYP3A5 [PMID 18838228, 20332423].
INHBB is affected by 1-nitropyrene [PMID 19041380]; 17beta-estradiol [PMID 25321415, 30165855]; 2,3,7,8-tetrachlorodibenzodioxine [PMID 20106945, 21632981]; 3-isobutyl-1-methyl-7H-xanthine [PMID 28628672]; 4,4'-sulfonyldiphenol [PMID 28628672]; Arsenic [PMID 24675094]; Arsenic Trioxide [PMID 29633893]; Delta(9)-tetrahydrocannabinol [PMID 29691375]; Didecyldimethylammonium [PMID 32763356]; Dioxins [PMID 21262597]; Enterolactone [PMID 19167446]; Glyphosate [PMID 31295307]; N(alpha)-methyl-L-tryptophan [PMID 31054353]; Resveratrol [PMID 23557933]; S-(1,2-dichlorovinyl)-L-cysteine [PMID 33725128]; acrylamide [PMID 28959563, 32763439]; aflatoxin B1 [PMID 20106945]; all-trans-retinoic acid [PMID 23830798]; atrazine [PMID 18585445]; benzo[a]pyrene [PMID 15894712, 19770486, 20106945, 21632981, 21715664, 22316170 and 2 more]; beta-naphthoflavone [PMID 19737606]; bisphenol A [PMID 28628672, 28637469]; bisphenol F [PMID 28628672]; butanal [PMID 26079696]; cadmium atom [PMID 22562489].
INHBB is affected by carbamazepine [PMID 37505509]; cisplatin [PMID 27392435]; copper(II) sulfate [PMID 19549813]; coumestrol [PMID 19167446]; cyclosporin A [PMID 20106945, 21632981, 25562108]; dexamethasone [PMID 25047013, 28628672]; fonofos [PMID 22847954]; genistein [PMID 22228119]; hydrogen peroxide [PMID 12414654]; indometacin [PMID 28628672]; leflunomide [PMID 28988120]; menadione [PMID 12414654, 20044591]; nickel atom [PMID 14575637, 24768652, 25583101]; obeticholic acid [PMID 27939613]; paracetamol [PMID 21420995, 26690555, 29067470]; parathion [PMID 22847954]; pirinixic acid [PMID 19710929]; potassium chromate [PMID 22714537]; progesterone [PMID 21795739]; quercetin [PMID 21632981]; risperidone [PMID 18838228]; silicon dioxide [PMID 23806026, 25895662]; sulforaphane [PMID 31838189]; terbufos [PMID 22847954]; tert-butyl hydroperoxide [PMID 12414654].
INHBB is affected by trichostatin A [PMID 14575637]; urethane [PMID 28818685].
INHBB is in a complex with INHA [PMID 11752591].